Pathway figure: PI3K/PTEN/Akt/mTOR Pathway
Paper: Targeting prostate cancer based on signal transduction and cell cycle pathways. John T. Lee, et al. Cell Cycle. ;7(12):1745-1762. PMC2593475, F1
Automatic matches of the figure's words to Homo sapiens gene names (unchecked): PTEN, MTOR, BAD, FUSE

Caption: Overview of PI3K/PTEN/Akt/mTOR Pathway. The PI3K/PTEN/Akt/mTOR pathway is regulated by Ras as well as various kinases. The PI3K/PTEN/Akt/mTOR pathway is also activated after receptor ligation. The PTEN phosphatase (black octagon) inhibits activation of PI3K. Downstream of PI3K, Akt has many downstream targets that regulate cell growth and apoptosis. The transcription factors regulated by these pathways are indicated in diamond-shaped outlines. Dotted lines in front of AAA indicate that there is suppression of expression of some genes due to Akt phosphorylation of transcription factors such as Foxo3. Some of the interactions between the PI3K/PTEN/Akt/mTOR and Raf/MEK/ERK pathways are also indicated.
